(S)-2-Haloacid (cpd12024) in ModelSEED biochemistry

formula C2H2O2R2, charge 0, mass 60.0; SMILES *C(*)C(=O)O

Synonyms: (R)-2-haloacids; (R)-2-halocarboxylate; (R)-2-halocarboxylates; (R)-2-halocarboxylic acid anions; (S)-2-haloacids; (S)-2-halocarboxylate; (S)-2-halocarboxylates; (S)-2-halocarboxylic acid anions

KEGG C02103; ChEBI 137405, 137406

Consumed in:
- H2O + (S)-2-Haloacid <=> H+ + Halide + (R)-2-Hydroxyacid (rxn06500, EC 3.8.1.10, 3.8.1.2)
- H2O + (S)-2-Haloacid <=> H+ + Halide + (S)-2-Hydroxyacid (rxn07232, EC 3.8.1.11)
- H2O + (S)-2-Haloacid <=> HX + (S)-2-Hydroxyacid (rxn14168)
- H2O + (S)-2-Haloacid <=> HX + (R)-2-Hydroxyacid (rxn14230)
- H2O + (S)-2-Haloacid <=> H+ + Sulfur-Acceptors + a (2R)-2-hydroxycarboxylate (rxn48670)
- H2O + (S)-2-Haloacid <=> H+ + (S)-2-Hydroxyacid + Sulfur-Acceptors (rxn48730)